Deoxycholate (cpd02733) in ModelSEED biochemistry

formula C24H39O4, charge -1, mass 391.0; SMILES C[C@H](CCC(=O)[O-])[C@H]1CC[C@H]2[C@@H]3CC[C@@H]4C[C@H](O)CC[C@]4(C)[C@H]3C[C@H](O)[C@]12C; InChIKey KXGVEGMKQFWNSR-LLQZFEROSA-M

Synonyms: 3alpha,12alpha-Dihydroxy-5beta-cholanate; 3alpha,12alpha-Dihydroxy-5beta-cholanic acid; 3alpha,12alpha-dihydroxy-5beta-cholan-24-oate; 3alpha,12alpha-dihydroxy-5beta-cholanate; Deoxycholic acid; Desoxycholat; deoxycholic acid

KEGG C04483; MetaCyc DEOXYCHOLATE; ChEBI 23614

Formed in:
- H2O + Glycodeoxycholate <=> Glycine + Deoxycholate (rxn03094, EC 3.5.1.24)
- H2O + Taurodeoxycholate <=> Taurine + Deoxycholate (rxn03095, EC 3.5.1.24)
- Cholate + FADH2 => H2O + FAD + Deoxycholate (rxn04997, EC 1.17.99.5)
- H2O + Deoxycholoyl-CoA => CoA + H+ + Deoxycholate (rxn05048, EC 3.1.2.26)
- Deoxycholate [inside] <=> Deoxycholate [outside] (rxn43262)
- Na+ [outside] + Deoxycholate [inside] <=> Na+ [inside] + Deoxycholate [outside] (rxn46380)
- Cholate + Deoxycholoyl-CoA <=> Choloyl-CoA + Deoxycholate (rxn52807)
- Deoxycholoyl-CoA + Allocholate <=> Deoxycholate + allocholoyl-CoA (rxn53561)
- Deoxycholoyl-CoA + beta-Muricholate <=> Deoxycholate + beta-muricholoyl-CoA (rxn53566)
- Ursodiol + Deoxycholoyl-CoA <=> Deoxycholate + Ursodeoxycholoyl-CoA (rxn53569)
- H+ [outside] + Deoxycholate [inside] <=> H+ [inside] + Deoxycholate [outside] (rxn58759)
- H+ [outside] + Deoxycholate [outside] <=> H+ [inside] + Deoxycholate [outside] (rxn60766)
Consumed in:
- Deoxycholate => 2 H+ + 3alpha,12alpha-Dihydroxy-5beta-chol-6-enoate (rxn04069)
- NADP + Deoxycholate <=> NADPH + H+ + 12alpha-hydroxy-3-oxo-5beta-cholan-24-oate (rxn44816)
- NAD + Deoxycholate <=> NADH + H+ + 12alpha-hydroxy-3-oxo-5beta-cholan-24-oate (rxn45097)
- Deoxycholate + UDP-D-galactopyranose <=> UDP + beta-D-galactosyl-deoxycholate (rxn47163)
- ATP + CoA + Deoxycholate <=> PPi + AMP + Deoxycholoyl-CoA (rxn52406)
- O2 + Deoxycholate + reduced [NADPH--hemoprotein reductase] <=> H2O + H+ + 1beta-hydroxydeoxycholate + oxidized [NADPH--hemoprotein reductase] (rxn53155)
- UDPglucuronate + Deoxycholate <=> UDP + deoxycholoyl-24-O-(beta-D-glucuronate) (rxn53387)
- NADP + Deoxycholate <=> NADPH + H+ + 12-dehydrodeoxycholate (rxn57279)
- Deoxycholate + NAD-P-OR-NOP <=> H+ + NADH-P-OR-NOP + 12alpha-hydroxy-3-oxo-5beta-cholan-24-oate (rxn58612)